Organism: Homo sapiens

Regulation collected from pathway and interaction resources:
1. RNF146 (E3 ubiquitin-protein ligase RNF146) inhibits [this gene product] [ACSN, DIP, HINT, IntAct, SIGNOR; PMID 17825467, 19759537, 21478859, 21799911, 22154485, 22274711, 25327252, 29604130, 32698014]
2. GSK3B (Glycogen synthase kinase-3 beta) acts on [this gene product] [PhosphoSite, iPTMnet; PMID 17026964]
3. PLK1 (Serine/threonine-protein kinase PLK1) activates [this gene product] [PhosphoSite, SIGNOR; PMID 21818122]
4. Phosphorylation at Thr839 by PLK1 [PhosphoSite, SIGNOR; PMID 21818122]
5. Phosphorylation at Thr930 by PLK1 [PhosphoSite, SIGNOR; PMID 21818122]
6. Phosphorylation at Ser978 by PLK1 [PhosphoSite, SIGNOR; PMID 21818122]; GSK3B [PhosphoSite]
7. Phosphorylation at Thr982 by PLK1 [PhosphoSite, SIGNOR; PMID 21818122]; GSK3B [PhosphoSite]
8. Phosphorylation at Ser987 by GSK3B [PhosphoSite]
9. Phosphorylation at Ser991 by GSK3B [PhosphoSite]
10. Phosphorylation at Thr1128 by PLK1 [PhosphoSite, SIGNOR; PMID 21818122]
11. Binding partners, no direction known: DISC1 [HINT, IntAct, SPIKE; PMID 33961781, 17043677, 31413325, 17145710]; FNBP1 [ELM, HPRD, IntAct, Lit-BM-17, SPIKE; PMID 14596906, 22153077, 17145710]; HIF1AN [HINT, InnateDB, IntAct; PMID 17003112, 21251231, 26972000, 33961781, 24145445]; LNPEP [HINT, HPRD, InnateDB; PMID 10988299, 11802774, 12080061, 27594684]; MCL1 [HPRD, Lit-BM-17; PMID 12475993]; TNKS1BP1 [ELM, HINT, HPRD, LMPID, Lit-BM-17; PMID 12080061, 11854288]

Intercellular roles and location: intracellular, receptor

Target: TNKS
Identifier: O95271
Protein name: Poly [ADP-ribose] polymerase tankyrase-1